Streptozocin (part 13 of 25)
Rattus norvegicus, Comparative Toxicogenomics Database, MeSH D013311

- crocin inhibits the reaction [[[Streptozocin co-treated with Dietary Fats] affects autophagy] which results in decreased expression of ATG5 protein], in Liver (PMID 33021114)
- crocin inhibits the reaction [[[Streptozocin co-treated with Dietary Fats] affects autophagy] which results in decreased expression of BECN1 protein], in Liver (PMID 33021114)
- crocin inhibits the reaction [[[Streptozocin co-treated with Dietary Fats] affects autophagy] which results in decreased expression of SQSTM1 protein], in Kidney (PMID 33021114)
- crocin inhibits the reaction [[[Streptozocin co-treated with Dietary Fats] affects autophagy] which results in decreased lipidation of MAP1LC3B protein], in Liver (PMID 33021114)
- crocin inhibits the reaction [[[Streptozocin co-treated with Dietary Fats] affects autophagy] which results in decreased phosphorylation of PRKAB1 protein], in Liver (PMID 33021114)
- crocin inhibits the reaction [[[Streptozocin co-treated with Dietary Fats] affects autophagy] which results in increased expression of ATG5 protein], in Kidney (PMID 33021114)
- crocin inhibits the reaction [[[Streptozocin co-treated with Dietary Fats] affects autophagy] which results in increased expression of BECN1 protein], in Kidney (PMID 33021114)
- crocin inhibits the reaction [[[Streptozocin co-treated with Dietary Fats] affects autophagy] which results in increased expression of SQSTM1 protein], in Liver (PMID 33021114)
- crocin inhibits the reaction [[[Streptozocin co-treated with Dietary Fats] affects autophagy] which results in increased lipidation of MAP1LC3B protein], in Kidney (PMID 33021114)
- crocin inhibits the reaction [[[Streptozocin co-treated with Dietary Fats] affects autophagy] which results in increased phosphorylation of PRKAB1 protein], in Kidney (PMID 33021114)
- crocin promotes the reaction [Quercetin inhibits the reaction [[[Streptozocin co-treated with Dietary Fats] affects autophagy] which results in decreased expression of ATG5 protein]], in Liver (PMID 33021114)
- crocin promotes the reaction [Quercetin inhibits the reaction [[[Streptozocin co-treated with Dietary Fats] affects autophagy] which results in decreased expression of BECN1 protein]], in Liver (PMID 33021114)
- crocin promotes the reaction [Quercetin inhibits the reaction [[[Streptozocin co-treated with Dietary Fats] affects autophagy] which results in decreased expression of SQSTM1 protein]], in Kidney (PMID 33021114)
- crocin promotes the reaction [Quercetin inhibits the reaction [[[Streptozocin co-treated with Dietary Fats] affects autophagy] which results in decreased lipidation of MAP1LC3B protein]], in Liver (PMID 33021114)
- crocin promotes the reaction [Quercetin inhibits the reaction [[[Streptozocin co-treated with Dietary Fats] affects autophagy] which results in decreased phosphorylation of PRKAB1 protein]], in Liver (PMID 33021114)
- crocin promotes the reaction [Quercetin inhibits the reaction [[[Streptozocin co-treated with Dietary Fats] affects autophagy] which results in increased expression of ATG5 protein]], in Kidney (PMID 33021114)
- crocin promotes the reaction [Quercetin inhibits the reaction [[[Streptozocin co-treated with Dietary Fats] affects autophagy] which results in increased expression of BECN1 protein]], in Kidney (PMID 33021114)
- crocin promotes the reaction [Quercetin inhibits the reaction [[[Streptozocin co-treated with Dietary Fats] affects autophagy] which results in increased expression of SQSTM1 protein]], in Liver (PMID 33021114)
- crocin promotes the reaction [Quercetin inhibits the reaction [[[Streptozocin co-treated with Dietary Fats] affects autophagy] which results in increased phosphorylation of PRKAB1 protein]], in Kidney (PMID 33021114)
- Metformin inhibits the reaction [[[Streptozocin co-treated with Dietary Fats] affects autophagy] which results in decreased expression of ATG5 protein], in Liver (PMID 33021114)
- Metformin inhibits the reaction [[[Streptozocin co-treated with Dietary Fats] affects autophagy] which results in decreased expression of BECN1 protein], in Liver (PMID 33021114)
- Metformin inhibits the reaction [[[Streptozocin co-treated with Dietary Fats] affects autophagy] which results in decreased expression of SQSTM1 protein], in Kidney (PMID 33021114)
- Metformin inhibits the reaction [[[Streptozocin co-treated with Dietary Fats] affects autophagy] which results in decreased lipidation of MAP1LC3B protein], in Liver (PMID 33021114)
- Metformin inhibits the reaction [[[Streptozocin co-treated with Dietary Fats] affects autophagy] which results in decreased phosphorylation of PRKAB1 protein], in Liver (PMID 33021114)
- Metformin inhibits the reaction [[[Streptozocin co-treated with Dietary Fats] affects autophagy] which results in increased expression of ATG5 protein], in Kidney (PMID 33021114)
- Metformin inhibits the reaction [[[Streptozocin co-treated with Dietary Fats] affects autophagy] which results in increased expression of BECN1 protein], in Kidney (PMID 33021114)
- Metformin inhibits the reaction [[[Streptozocin co-treated with Dietary Fats] affects autophagy] which results in increased expression of SQSTM1 protein], in Liver (PMID 33021114)
- Metformin inhibits the reaction [[[Streptozocin co-treated with Dietary Fats] affects autophagy] which results in increased lipidation of MAP1LC3B protein], in Kidney (PMID 33021114)
- Metformin inhibits the reaction [[[Streptozocin co-treated with Dietary Fats] affects autophagy] which results in increased phosphorylation of PRKAB1 protein], in Kidney (PMID 33021114)
- [Quercetin co-treated with crocin] inhibits the reaction [[[Streptozocin co-treated with Dietary Fats] affects autophagy] which results in increased lipidation of MAP1LC3B protein], in Kidney (PMID 33021114)
- Quercetin inhibits the reaction [[[Streptozocin co-treated with Dietary Fats] affects autophagy] which results in decreased expression of ATG5 protein], in Liver (PMID 33021114)
- Quercetin inhibits the reaction [[[Streptozocin co-treated with Dietary Fats] affects autophagy] which results in decreased expression of BECN1 protein], in Liver (PMID 33021114)
- Quercetin inhibits the reaction [[[Streptozocin co-treated with Dietary Fats] affects autophagy] which results in decreased expression of SQSTM1 protein], in Kidney (PMID 33021114)
- Quercetin inhibits the reaction [[[Streptozocin co-treated with Dietary Fats] affects autophagy] which results in decreased lipidation of MAP1LC3B protein], in Liver (PMID 33021114)
- Quercetin inhibits the reaction [[[Streptozocin co-treated with Dietary Fats] affects autophagy] which results in decreased phosphorylation of PRKAB1 protein], in Liver (PMID 33021114)
- Quercetin inhibits the reaction [[[Streptozocin co-treated with Dietary Fats] affects autophagy] which results in increased expression of ATG5 protein], in Kidney (PMID 33021114)
- Quercetin inhibits the reaction [[[Streptozocin co-treated with Dietary Fats] affects autophagy] which results in increased expression of BECN1 protein], in Kidney (PMID 33021114)
- Quercetin inhibits the reaction [[[Streptozocin co-treated with Dietary Fats] affects autophagy] which results in increased expression of SQSTM1 protein], in Liver (PMID 33021114)
- Quercetin inhibits the reaction [[[Streptozocin co-treated with Dietary Fats] affects autophagy] which results in increased phosphorylation of PRKAB1 protein], in Kidney (PMID 33021114)
- Quercetin promotes the reaction [crocin inhibits the reaction [[[Streptozocin co-treated with Dietary Fats] affects autophagy] which results in decreased expression of BECN1 protein]], in Liver (PMID 33021114)
- Quercetin promotes the reaction [crocin inhibits the reaction [[[Streptozocin co-treated with Dietary Fats] affects autophagy] which results in decreased expression of SQSTM1 protein]], in Kidney (PMID 33021114)
- Quercetin promotes the reaction [crocin inhibits the reaction [[[Streptozocin co-treated with Dietary Fats] affects autophagy] which results in decreased lipidation of MAP1LC3B protein]], in Liver (PMID 33021114)
- Quercetin promotes the reaction [crocin inhibits the reaction [[[Streptozocin co-treated with Dietary Fats] affects autophagy] which results in decreased phosphorylation of PRKAB1 protein]], in Liver (PMID 33021114)
- Quercetin promotes the reaction [crocin inhibits the reaction [[[Streptozocin co-treated with Dietary Fats] affects autophagy] which results in increased expression of ATG5 protein]], in Kidney (PMID 33021114)
- Quercetin promotes the reaction [crocin inhibits the reaction [[[Streptozocin co-treated with Dietary Fats] affects autophagy] which results in increased expression of BECN1 protein]], in Kidney (PMID 33021114)
- Quercetin promotes the reaction [crocin inhibits the reaction [[[Streptozocin co-treated with Dietary Fats] affects autophagy] which results in increased phosphorylation of PRKAB1 protein]], in Kidney (PMID 33021114)
- [Streptozocin co-treated with Dietary Fats] affects autophagy, in Liver (PMID 33021114)
- [Streptozocin co-treated with Dietary Fats] affects autophagy, in Kidney (PMID 33021114)
- [[Streptozocin co-treated with Dietary Fats] affects autophagy] which results in decreased expression of ATG5 protein, in Liver (PMID 33021114)
- [[Streptozocin co-treated with Dietary Fats] affects autophagy] which results in decreased expression of BECN1 protein, in Liver (PMID 33021114)
- [[Streptozocin co-treated with Dietary Fats] affects autophagy] which results in decreased expression of SQSTM1 protein, in Kidney (PMID 33021114)
- [[Streptozocin co-treated with Dietary Fats] affects autophagy] which results in decreased lipidation of MAP1LC3B protein, in Liver (PMID 33021114)
- [[Streptozocin co-treated with Dietary Fats] affects autophagy] which results in decreased phosphorylation of PRKAB1 protein, in Liver (PMID 33021114)
- [[Streptozocin co-treated with Dietary Fats] affects autophagy] which results in increased expression of ATG5 protein, in Kidney (PMID 33021114)
- [[Streptozocin co-treated with Dietary Fats] affects autophagy] which results in increased expression of BECN1 protein, in Kidney (PMID 33021114)
- [[Streptozocin co-treated with Dietary Fats] affects autophagy] which results in increased expression of SQSTM1 protein, in Liver (PMID 33021114)
- [[Streptozocin co-treated with Dietary Fats] affects autophagy] which results in increased lipidation of MAP1LC3B protein, in Kidney (PMID 33021114)
- [[Streptozocin co-treated with Dietary Fats] affects autophagy] which results in increased phosphorylation of PRKAB1 protein, in Kidney (PMID 33021114)
- Cilostazol inhibits the reaction [Streptozocin affects axo-dendritic transport], in Sciatic Nerve (PMID 11099694)
- Inositol inhibits the reaction [Streptozocin results in decreased axo-dendritic transport], in Sciatic Nerve (PMID 2431858)
- Streptozocin affects axo-dendritic transport, in Sciatic Nerve (PMID 11099694)
- Streptozocin results in decreased axo-dendritic transport, in Sciatic Nerve (PMID 2431858, 2452237)
- Streptozocin results in decreased axo-dendritic transport, in Vagus Nerve (PMID 12031555)
- 6-methoxyflavone inhibits the reaction [Streptozocin results in increased behavioral response to pain], in Foot (PMID 38865809)
- 6-methoxyflavone inhibits the reaction [Streptozocin results in increased behavioral response to pain], in Vulva (PMID 38865809)
- 6-methoxyflavone inhibits the reaction [[Streptozocin results in increased behavioral response to pain] which results in increased response to heat], in Foot (PMID 38865809)
- Gabapentin inhibits the reaction [Streptozocin results in increased behavioral response to pain], in Foot (PMID 38865809)
- Gabapentin inhibits the reaction [Streptozocin results in increased behavioral response to pain], in Vulva (PMID 38865809)
- Gabapentin inhibits the reaction [[Streptozocin results in increased behavioral response to pain] which results in increased response to heat], in Foot (PMID 38865809)
- Pentoxifylline inhibits the reaction [Streptozocin results in decreased behavioral response to pain], in Hand (PMID 37431890)
- [Rolipram co-treated with Pentoxifylline] inhibits the reaction [Streptozocin results in decreased behavioral response to pain], in Hand (PMID 37431890)
- Rolipram inhibits the reaction [Streptozocin results in decreased behavioral response to pain], in Hand (PMID 37431890)
- Streptozocin results in decreased behavioral response to pain, in Hand (PMID 37431890)
- Streptozocin results in increased behavioral response to pain, in Foot (PMID 38865809)
- Streptozocin results in increased behavioral response to pain, in Vulva (PMID 38865809)
- [Streptozocin results in increased behavioral response to pain] which results in increased response to heat, in Foot (PMID 38865809)
- Pentoxifylline inhibits the reaction [[Streptozocin affects cAMP metabolic process] which results in decreased abundance of Cyclic AMP], in Ganglia, Spinal, Neurons (PMID 37431890)
- [Rolipram co-treated with Pentoxifylline] inhibits the reaction [[Streptozocin affects cAMP metabolic process] which results in decreased abundance of Cyclic AMP], in Ganglia, Spinal, Neurons (PMID 37431890)
- Rolipram inhibits the reaction [[Streptozocin affects cAMP metabolic process] which results in decreased abundance of Cyclic AMP], in Ganglia, Spinal, Neurons (PMID 37431890)
- Streptozocin affects cAMP metabolic process, in Ganglia, Spinal, Neurons (PMID 37431890)
- [Streptozocin affects cAMP metabolic process] which results in decreased abundance of Cyclic AMP, in Ganglia, Spinal, Neurons (PMID 37431890)
- Streptozocin results in decreased carbonate dehydratase activity, in Brain (PMID 37354076)
- Streptozocin results in decreased carbonate dehydratase activity, in Cerebellum (PMID 37354076)
- Dronabinol inhibits the reaction [Streptozocin affects cardiac muscle cell action potential], in Heart Ventricles, Papillary Muscles (PMID 29181404)
- Streptozocin affects cardiac muscle cell action potential, in Heart Ventricles, Papillary Muscles (PMID 29181404)
- Streptozocin inhibits the reaction [Isoproterenol results in increased cardiac muscle contraction], in Heart (PMID 132978)
- Streptozocin results in increased cell cycle, in Aorta, Endothelial Cells (PMID 10887940)
- Streptozocin results in increased cell death, in Pancreas, Islets of Langerhans (PMID 27521901)
- Bilirubin inhibits the reaction [[Streptozocin co-treated with Dietary Fats] results in increased cell population proliferation], in Kidney, Mesangial Cells (PMID 37054934)
- Butyric Acid inhibits the reaction [Streptozocin results in decreased cell population proliferation], in Insulin-Secreting Cells (PMID 24530320)
- Curcumin inhibits the reaction [Streptozocin results in decreased cell population proliferation], in Pancreas, Islets of Langerhans (PMID 25541178)
- ferulic acid inhibits the reaction [Streptozocin results in increased cell population proliferation], in CA1 Region, Hippocampal, Astrocytes (PMID 31029786)
- [Streptozocin co-treated with Dietary Fats] results in increased cell population proliferation, in Kidney, Mesangial Cells (PMID 37054934)
- Streptozocin results in decreased cell population proliferation, in Insulin-Secreting Cells (PMID 24530320)
- Streptozocin results in decreased cell population proliferation, in Pancreas, Islets of Langerhans (PMID 25541178)
- Streptozocin results in increased cell population proliferation, in Aorta, Endothelial Cells (PMID 10887940)
- Streptozocin results in increased cell population proliferation, in CA1 Region, Hippocampal, Astrocytes (PMID 31029786)
- Streptozocin results in increased cell population proliferation, in Kidney (PMID 30847815)
- N-(oxo-5,6-dihydrophenanthridin-2-yl)-N,N-dimethylacetamide hydrochloride inhibits the reaction [Streptozocin affects cell redox homeostasis], in Sciatic Nerve, Mitochondria (PMID 15298348)
- N-(oxo-5,6-dihydrophenanthridin-2-yl)-N,N-dimethylacetamide hydrochloride inhibits the reaction [Streptozocin affects cell redox homeostasis], in Sciatic Nerve, Cytosol (PMID 15298348)
- Streptozocin affects cell redox homeostasis, in Sciatic Nerve, Mitochondria (PMID 15298348)
- Streptozocin affects cell redox homeostasis, in Sciatic Nerve, Cytosol (PMID 15298348)
- Streptozocin results in decreased cellular copper ion homeostasis, in Heart Ventricles, Myocytes, Cardiac (PMID 24927960)
- Trientine inhibits the reaction [Streptozocin results in decreased cellular copper ion homeostasis], in Heart Ventricles, Myocytes, Cardiac (PMID 24927960)
- Hesperidin inhibits the reaction [[Streptozocin co-treated with Isoproterenol] affects cellular lipid catabolic process], in Myocardium (PMID 24954035)
- Sodium Selenite inhibits the reaction [Streptozocin results in increased cellular lipid catabolic process], in Liver (PMID 22476978)
- [Streptozocin co-treated with Isoproterenol] affects cellular lipid catabolic process, in Myocardium (PMID 24954035)
- Streptozocin results in increased cellular lipid catabolic process, in Liver (PMID 22476978)
- 3-aminobenzamide inhibits the reaction [Streptozocin results in increased cellular response to DNA damage stimulus], in Kidney (PMID 22228707)
- 3-aminobenzamide inhibits the reaction [Streptozocin results in increased cellular response to DNA damage stimulus], in Retina (PMID 22228707)
- Dronabinol inhibits the reaction [[[Streptozocin co-treated with Niacinamide] results in increased cellular response to DNA damage stimulus] which results in increased abundance of 8-Hydroxy-2'-Deoxyguanosine], in Kidney (PMID 31081965)
- ferulic acid analog inhibits the reaction [Streptozocin affects cellular response to DNA damage stimulus], in Hippocampus (PMID 31029786)
- [Streptozocin co-treated with Niacinamide] results in increased cellular response to DNA damage stimulus, in Kidney (PMID 31081965)
- [[Streptozocin co-treated with Niacinamide] results in increased cellular response to DNA damage stimulus] which results in increased abundance of 8-Hydroxy-2'-Deoxyguanosine, in Kidney (PMID 31081965)
- Streptozocin results in increased cellular response to DNA damage stimulus, in Kidney (PMID 22228707, 31173751)
- Streptozocin results in increased cellular response to DNA damage stimulus, in Retina (PMID 22228707)
- Streptozocin results in increased cellular response to DNA damage stimulus, in Hippocampus (PMID 31029786)
- sulforaphane inhibits the reaction [Streptozocin results in increased cellular response to DNA damage stimulus], in Kidney (PMID 31173751)
- [Streptozocin affects ceramide metabolic process] which affects the abundance of Ceramides, in Retina, Mitochondria (PMID 32481596)
- Resveratrol inhibits the reaction [Streptozocin results in decreased cGMP biosynthetic process], in Penis (PMID 26006044)
- Resveratrol promotes the reaction [Sildenafil Citrate inhibits the reaction [Streptozocin results in decreased cGMP biosynthetic process]], in Penis (PMID 26006044)
- Sildenafil Citrate inhibits the reaction [Streptozocin results in decreased cGMP biosynthetic process], in Penis (PMID 26006044)
- Sildenafil Citrate promotes the reaction [Resveratrol inhibits the reaction [Streptozocin results in decreased cGMP biosynthetic process]], in Penis (PMID 26006044)
- Streptozocin results in decreased cGMP biosynthetic process, in Penis (PMID 26006044)
- Streptozocin affects cGMP metabolic process, in Penis, Blood Vessels (PMID 28299329)
- [Streptozocin affects cGMP metabolic process] which results in decreased abundance of Cyclic GMP, in Penis, Blood Vessels (PMID 28299329)
- allyl isothiocyanate inhibits the reaction [Streptozocin promotes the reaction [Dietary Fats results in increased cholesterol biosynthetic process]], in Serum (PMID 30927557)
- Butyric Acid inhibits the reaction [[Dietary Fats co-treated with Streptozocin] results in increased cholesterol biosynthetic process], in Serum (PMID 27270450)
- Curcumin inhibits the reaction [Streptozocin results in increased cholesterol biosynthetic process], in Serum (PMID 24760747)
- [Dietary Fats co-treated with Streptozocin] results in increased cholesterol biosynthetic process, in Serum (PMID 27270450, 31100278)
- [Dietary Fats co-treated with Streptozocin] results in increased cholesterol biosynthetic process, in Plasma (PMID 29614383)
- Ficusin inhibits the reaction [[Streptozocin co-treated with Dietary Fats] results in increased cholesterol biosynthetic process], in Plasma (PMID 27350165)
- Fungal Polysaccharides inhibits the reaction [[Dietary Fats co-treated with Streptozocin] results in increased cholesterol biosynthetic process], in Serum (PMID 31100278)
- Glyburide inhibits the reaction [Streptozocin results in increased cholesterol biosynthetic process], in Serum (PMID 24760747)
- Glyburide inhibits the reaction [Streptozocin results in increased cholesterol biosynthetic process], in Liver (PMID 29223569)
- Glyburide inhibits the reaction [Streptozocin results in increased cholesterol biosynthetic process], in Plasma (PMID 30817903)
- homocastasterone analog inhibits the reaction [Streptozocin results in increased cholesterol biosynthetic process], in Serum (PMID 28822685)
- isoquercitrin inhibits the reaction [Streptozocin results in increased cholesterol biosynthetic process], in Plasma (PMID 30817903)
- mangiferin inhibits the reaction [Streptozocin results in increased cholesterol biosynthetic process], in Liver (PMID 29223569)
- Metformin inhibits the reaction [[Dietary Fats co-treated with Streptozocin] results in increased cholesterol biosynthetic process], in Serum (PMID 27270450)
- myricetin inhibits the reaction [[Streptozocin co-treated with Cadmium] results in increased cholesterol biosynthetic process], in Urine (PMID 25240712)
- myricetin inhibits the reaction [[Streptozocin co-treated with Cadmium] results in increased cholesterol biosynthetic process], in Kidney (PMID 25240712)
- myricetin inhibits the reaction [[Streptozocin co-treated with Cadmium] results in increased cholesterol biosynthetic process], in Plasma (PMID 25240712)
- myricetin inhibits the reaction [[Streptozocin co-treated with Cadmium] results in increased cholesterol biosynthetic process], in Liver (PMID 25240712)
- naringenin inhibits the reaction [Streptozocin results in increased cholesterol biosynthetic process], in Liver (PMID 29223569)
- [Phytic Acid co-treated with Inositol] inhibits the reaction [Streptozocin results in increased cholesterol biosynthetic process], in Serum (PMID 28757134)
- Pioglitazone inhibits the reaction [[Streptozocin co-treated with Dietary Fats] results in increased cholesterol biosynthetic process], in Plasma (PMID 27350165)
- Plant Extracts inhibits the reaction [[Dietary Fats co-treated with Streptozocin] results in increased cholesterol biosynthetic process], in Plasma (PMID 29614383)
- Quercetin inhibits the reaction [Streptozocin results in increased cholesterol biosynthetic process], in Plasma (PMID 26690102)
- [Streptozocin co-treated with Cadmium] results in increased cholesterol biosynthetic process, in Liver (PMID 25240712)
- [Streptozocin co-treated with Cadmium] results in increased cholesterol biosynthetic process, in Plasma (PMID 25240712)
- [Streptozocin co-treated with Cadmium] results in increased cholesterol biosynthetic process, in Kidney (PMID 25240712)
- [Streptozocin co-treated with Dietary Fats] results in increased cholesterol biosynthetic process, in Plasma (PMID 27350165)
- Streptozocin promotes the reaction [Dietary Fats results in increased cholesterol biosynthetic process], in Serum (PMID 30927557)
- Streptozocin results in increased cholesterol biosynthetic process, in Serum (PMID 24760747, 28757134, 28822685)
- Streptozocin results in increased cholesterol biosynthetic process, in Liver (PMID 26071184, 29223569)
- Streptozocin results in increased cholesterol biosynthetic process, in Plasma (PMID 26690102, 30817903)
- Streptozocin results in increased cholesterol biosynthetic process, in Intestine, Small (PMID 31009641)
- Zinc inhibits the reaction [Streptozocin results in increased cholesterol biosynthetic process], in Intestine, Small (PMID 31009641)
- Chlorpyrifos promotes the reaction [Streptozocin results in decreased cholesterol homeostasis], in Plasma (PMID 31400774)
- Chlorpyrifos promotes the reaction [[Streptozocin results in decreased cholesterol homeostasis] which results in increased abundance of Cholesterol], in Plasma (PMID 31400774)
- corilagin inhibits the reaction [Streptozocin results in decreased cholesterol homeostasis], in Serum (PMID 30582900)
- corilagin inhibits the reaction [[Streptozocin results in decreased cholesterol homeostasis] which results in decreased abundance of Cholesterol, HDL], in Serum (PMID 30582900)
- corilagin inhibits the reaction [[Streptozocin results in decreased cholesterol homeostasis] which results in increased abundance of Cholesterol, LDL], in Serum (PMID 30582900)
- corilagin inhibits the reaction [[Streptozocin results in decreased cholesterol homeostasis] which results in increased abundance of Cholesterol, VLDL], in Serum (PMID 30582900)
- esculetin inhibits the reaction [[Streptozocin co-treated with Dietary Fats] results in decreased cholesterol homeostasis], in Plasma (PMID 28946194)
- esculetin inhibits the reaction [[[Streptozocin co-treated with Dietary Fats] results in decreased cholesterol homeostasis] which results in increased abundance of Cholesterol], in Plasma (PMID 28946194)
- Glyburide inhibits the reaction [Streptozocin results in decreased cholesterol homeostasis], in Serum (PMID 30582900)
- Glyburide inhibits the reaction [[Streptozocin results in decreased cholesterol homeostasis] which results in decreased abundance of Cholesterol, HDL], in Serum (PMID 30582900)
- Glyburide inhibits the reaction [[Streptozocin results in decreased cholesterol homeostasis] which results in increased abundance of Cholesterol, LDL], in Serum (PMID 30582900)
- Glyburide inhibits the reaction [[Streptozocin results in decreased cholesterol homeostasis] which results in increased abundance of Cholesterol, VLDL], in Serum (PMID 30582900)
- [Propolis co-treated with Chlorpyrifos] inhibits the reaction [Streptozocin results in decreased cholesterol homeostasis], in Heart (PMID 31400774)
- [Propolis co-treated with Chlorpyrifos] inhibits the reaction [[Streptozocin results in decreased cholesterol homeostasis] which results in increased abundance of Cholesterol], in Heart (PMID 31400774)
- [Propolis co-treated with Streptozocin co-treated with Chlorpyrifos] results in decreased cholesterol homeostasis, in Plasma (PMID 31400774)
- [[Propolis co-treated with Streptozocin co-treated with Chlorpyrifos] results in decreased cholesterol homeostasis] which results in increased abundance of Cholesterol, in Plasma (PMID 31400774)
- Propolis inhibits the reaction [[Streptozocin co-treated with Chlorpyrifos] results in decreased cholesterol homeostasis], in Plasma (PMID 31400774)
- Propolis inhibits the reaction [[[Streptozocin co-treated with Chlorpyrifos] results in decreased cholesterol homeostasis] which results in increased abundance of Cholesterol], in Plasma (PMID 31400774)
- Propolis inhibits the reaction [Streptozocin results in decreased cholesterol homeostasis], in Plasma (PMID 31400774)
- Propolis inhibits the reaction [[Streptozocin results in decreased cholesterol homeostasis] which results in increased abundance of Cholesterol], in Plasma (PMID 31400774)
- [Streptozocin co-treated with Chlorpyrifos] results in decreased cholesterol homeostasis, in Plasma (PMID 31400774)
- [[Streptozocin co-treated with Chlorpyrifos] results in decreased cholesterol homeostasis] which results in increased abundance of Cholesterol, in Plasma (PMID 31400774)
- [Streptozocin co-treated with Dietary Fats] results in decreased cholesterol homeostasis, in Plasma (PMID 28946194)
- [[Streptozocin co-treated with Dietary Fats] results in decreased cholesterol homeostasis] which results in increased abundance of Cholesterol, in Plasma (PMID 28946194)
- Streptozocin results in decreased cholesterol homeostasis, in Serum (PMID 30582900)
- Streptozocin results in decreased cholesterol homeostasis, in Plasma (PMID 31400774)
- [Streptozocin results in decreased cholesterol homeostasis] which results in decreased abundance of Cholesterol, HDL, in Serum (PMID 30582900)
- [Streptozocin results in decreased cholesterol homeostasis] which results in increased abundance of Cholesterol, in Plasma (PMID 31400774)
- [Streptozocin results in decreased cholesterol homeostasis] which results in increased abundance of Cholesterol, LDL, in Serum (PMID 30582900)
- [Streptozocin results in decreased cholesterol homeostasis] which results in increased abundance of Cholesterol, VLDL, in Serum (PMID 30582900)
- 7-hydroxycoumarin inhibits the reaction [[Streptozocin affects cholesterol metabolic process] which results in decreased abundance of Cholesterol, HDL], in Serum (PMID 36650709)
- 7-hydroxycoumarin inhibits the reaction [[Streptozocin affects cholesterol metabolic process] which results in increased abundance of Cholesterol], in Serum (PMID 36650709)
- 7-hydroxycoumarin inhibits the reaction [[Streptozocin affects cholesterol metabolic process] which results in increased abundance of Cholesterol, LDL], in Serum (PMID 36650709)
- 7-hydroxycoumarin inhibits the reaction [[Streptozocin affects cholesterol metabolic process] which results in increased abundance of Cholesterol, VLDL], in Serum (PMID 36650709)
- Acetates inhibits the reaction [[[Streptozocin co-treated with Fructose] affects cholesterol metabolic process] which results in increased abundance of Cholesterol], in Plasma (PMID 34656705)
- Acetates inhibits the reaction [[[Streptozocin co-treated with Fructose] affects cholesterol metabolic process] which results in increased abundance of Cholesterol], in Hypothalamus (PMID 34656705)
